Set: BREAKFIELD_PREDICTED_ATH-MIR394A
Species: Arabidopsis thaliana
Database: PlantGSEA
Description: Predicted targets of ath-miR394a according to Breakfield et al., Genome Research 2011.
Collection: other

Genes (9):
AT1G01320, AT3G48460, AT4G20430, AT4G24860, AT5G09670, AT5G20580, AT5G64550, LCR, MIR394b
